Vanillylmandelic acid (cpd03314) in ModelSEED biochemistry

formula C9H9O5, charge -1, mass 197.0; SMILES COc1cc([C@@H](O)C(=O)[O-])ccc1O; InChIKey CGQCWMIAEPEHNQ-MRVPVSSYSA-M

Synonyms: 3-Methoxy-4-hydroxymandelate; 3-methoxy-4-hydroxymandelate; 4-hydroxy-3-methoxymandelate; VMA; benzeneacetic acid, alpha,4-dihydroxy-3-methoxy-; vanillyl mandelate; vanillylmandelate

KEGG C05584; MetaCyc VANILLYL_MANDELATE; BiGG 3mox4hoxm

Formed in:
- S-Adenosyl-L-methionine + Dihydroxymandelic acid <=> S-Adenosyl-homocysteine + H+ + Vanillylmandelic acid (rxn03339, EC 2.1.1.6)
- H2O + NAD + 3-Methoxy-4-hydroxyphenylglycolaldehyde => NADH + 2 H+ + Vanillylmandelic acid (rxn03343, EC 1.2.1.3, 1.2.1.5)
- H2O + NADP + 3-Methoxy-4-hydroxyphenylglycolaldehyde => NADPH + 2 H+ + Vanillylmandelic acid (rxn03344, EC 1.2.1.5)